Nigakilactone B
KEGG compound C17013
Also called: Simalikalactone A; Quassin

[Properties]
  Formula: C22H32O6
  Exact mass: 392.2199
  Mol weight: 392.4859

[Classification]
  Phytochemical compounds > Terpenoids > Triterpenoids (C30) > Dammarenes

[Cross-references]
  CAS: 24148-77-4
  PubChem: 96023496
  ChEBI: 80861
  NIKKAJI: J34.232G
